Relations of Homo sapiens CXCL10 in NCI Pathway Interaction Database, through Pathway Commons
The pairs below are inferred automatically from reactions and complexes. Any citations are for those, not for the pair itself.

CXCL10 catalyses a step that precedes the step catalysed by SLC24A1 [PMID 1313429, 1708307, 3919143, 7683662, 7750573, 8125934 and 34 more]; SLC24A2 [PMID 1313429, 1708307, 3919143, 7683662, 7750573, 8125934 and 34 more].